Kinetic measurements of one enzymatic reaction
Mus musculus: Succinic semialdehyde reductase (EC 1.1.1.n11), Akr7a2 (Q8CG76). Source: Characterisation of a novel mouse liver aldo-keto reductase AKR7A5 (PMID 12123834).
  - forward direction; tissue liver; rate law Michaelis-Menten; recombinant; pH 6.6, 25 °C; concentration(Trans, trans-muconaldehyde) 0.003595 to 0.04314 M, Km(Trans, trans-muconaldehyde) 0.00719 ± 0.00599 M, kcat 1.567 ± 0.6833 s^-1, concentration(NADPH) 0.0002 M, kcat/Km(Trans, trans-muconaldehyde) 218.3 M^-1 s^-1, concentration(unknown compound) 0.01 mg/ml

Reaction: H+ + NADPH + Trans, trans-muconaldehyde <-> Unknown + NADP+ (SABIO-RK)